Relations of Homo sapiens RAD54L in PhosphoSitePlus, through Pathway Commons

RAD54L has its phosphorylation controlled by CDK2 [PMID 21712546, 24719451, 25159151, 27251275, 29295984]; NEK1 [PMID 27264870].